# DNA-damage-inducible protein D
KEGG ortholog K14623
Symbol: dinD

Functional classification
* KEGG Orthology (KO) > Brite Hierarchies > Protein families: genetic information processing > DNA repair and recombination proteins
* DNA repair and recombination proteins > Prokaryotic type > TLS (translesion DNA synthesis) factors > Other SOS response factors

Genes in model organisms
* Escherichia coli K-12 MG1655: dinD

References
* Lundegaard C and Jensen KF. The DNA damage-inducible dinD gene of Escherichia coli is equivalent to orfY upstream of pyrE. J Bacteriol 176:3383-5 (1994) PMID:8195095
* Uranga LA et al. The Escherichia coli DinD protein modulates RecA activity by inhibiting postsynaptic RecA filaments. J Biol Chem 286:29480-91 (2011) doi:10.1074/jbc.M111.245373
